sucrose biosynthesis III

Source: MetaCyc pathway diagram

Processes:
1. D-glucopyranose 6-phosphate <=> F6P
   catalysed by: glucose-6-phosphate isomerase; SA-36; Pgi; PHI [amyloplast] (inhibited by Zn2+ [amyloplast], D-ribulose 5-phosphate [amyloplast], D-gluconate 6-phosphate [amyloplast], Ni2+ [amyloplast], D-ribose 5-phosphate [amyloplast], Sr2+ [amyloplast], Hg2+ [amyloplast], Cd2+ [amyloplast]); Pgi (inhibited by D-gluconate 6-phosphate); PgiA (inhibited by β-D-fructofuranose 1-phosphate, β-D-fructose 1,6-bisphosphate, α-D-mannopyranose 6-phosphate); FruI; Pgi (inhibited by phosphoenolpyruvate, D-gluconate 6-phosphate); plastidic phosphoglucose isomerase [plastid]; cytosolic glucose-6-phosphate isomerase [cytoplasm]
2. UDP-α-D-glucose + F6P => sucrose 6F-phosphate + UDP + H+
   catalysed by: 004842; sucrose-phosphate synthase (needs or is activated by β-D-glucose 6-phosphate) (inhibited by D-sorbitol 6-phosphate); Sps (needs or is activated by Mg2+, β-D-fructose 1,6-bisphosphate, ATP) (inhibited by β-D-glucose 6-phosphate, β-D-fructofuranose 1-phosphate, AMP); sucrose phosphate synthase
3. H2O + sucrose 6F-phosphate => sucrose + phosphate
   catalysed by: Os01g0376700 (needs or is activated by Mg2+ [cytoplasm]) (inhibited by sucrose [cytoplasm], Zn2+ [cytoplasm]); Sps (needs or is activated by Mg2+, β-D-fructose 1,6-bisphosphate, ATP) (inhibited by β-D-fructofuranose 1-phosphate, AMP, β-D-glucose 6-phosphate)

Identifier: PWY-7347
